Text mining of the figure suggests these Homo sapiens genes: CD8A, CD8B, TRA, TRB, TRD, TRG, FASLG, TNFSF10, CASP1, CASP2, CASP8, CASP9, CASP14, CASP12, CASP3, CASP4, CASP5, CASP6, CASP7, CASP10, CCL5, CXCL1, CXCL2, CXCL10, CXCL9, CXCL6, CXCL11, CXCL5, CXCL14, CXCL3, CXCL8, PF4, PPBP, CXCL12, CXCL13, IFNG, TNF

Caption: CD8+ T cell effector function. (A) Cytotoxicity can be induced through a delivery of granzymes and perforin. Perforin forms pores in target cell membranes, allowing delivery of granzymes to the cytosol, where granzymes induce apoptosis through activation of caspases and the mitochondrial pathway. Binding of Fas and TRAIL on the CD8+ T cell to their receptors FasL and TRAILR on the target cells also induced caspase activation. (B) Recognition of pMHC-I by the TCR results in cytotoxicity of the target cell as well as the release of antiviral cytokine and chemokines, which act on target cells and other immune cells. pMHC, peptide major histocompatibility complex.
Paper: The ABC of Major Histocompatibility Complexes and T Cell Receptors in Health and Disease. Katherine Kedzierska, et al. Viral Immunol.  April 2020;33(3):160-178. PMC7185345, F2
Pathway figure: CD8+ T cell effector function
